MNXR101260: Histone-lysine N-methyltransferase, nuclear

Reaction: S-adenosyl-L-homocysteine (MNXM1102167) + H(+) (MNXM1) + Protein N6,N6-dimethyl-L-lysine (MNXM4089) = S-adenosyl-L-methionine (MNXM1363767) + Histone N6-methyl-L-lysine (MNXM92378)
Mass and charge balanced.
Compounds:
- S-adenosyl-L-homocysteine (MNXM1102167; chebi:57856), C14H20N6O5S, charge 0, SMILES NC1=NC=NC2=C1N=CN2[C@@H]1O[C@H](CSCC[C@H]([NH3+])C(=O)[O-])[C@@H](O)[C@H]1O
- H(+) (MNXM1; mnx:PROTON), H, charge 1, SMILES [H+]
- Protein N6,N6-dimethyl-L-lysine (MNXM4089; chebi:8552), C9H17N3O2*2, charge 0, SMILES [*]NC(=O)[C@H](CCCCN(C)C)NC([*])=O
- S-adenosyl-L-methionine (MNXM1363767; chebi:59789), C15H23N6O5S, charge 1, SMILES C[S+](CC[C@H]([NH3+])C(=O)[O-])C[C@H]1O[C@@H](N2C=NC3=C2N=CN=C3N)[C@H](O)[C@@H]1O
- Histone N6-methyl-L-lysine (MNXM92378; biggM:Nmelys), C8H15N3O2*2, charge 0, SMILES [*]NC(=O)[C@H](CCCCNC)NC([*])=O

The same reaction in each source database:
- BiGG LYSMTF2n (Histone-lysine N-methyltransferase, nuclear): S-Adenosyl-L-homocysteine + Protein N6,N6-dimethyl-L-lysine = S-Adenosyl-L-methionine + Histone N6-methyl-L-lysine
